MNXR192378: reaction in the MetaNetX namespace

Reaction: 2-Deoxy-D-glucose + 2 H(+) + phosphate = 2-deoxy-D-glucose 6-phosphate + H2O
Mass and charge balanced.
EC numbers: 2.7.1.1 (hexokinase); 2.7.1.2 (glucokinase); 3.1.3.2 (acid phosphatase); 3.1.3.9 (glucose-6-phosphatase)

The same reaction in each source database:
- SABIO-RK 2493: H2O + 2-Deoxy-D-glucose 6-phosphate = Phosphate + 2-Deoxy-D-glucose
